MNXR120683: reaction in the MetaNetX namespace

Reaction: GDP (MNXM1103285) + dGDP (MNXM436) = GTP (MNXM1103553) + dGMP (MNXM736654)
Mass and charge balanced.
Compounds:
- GDP (MNXM1103285; chebi:58189), C10H12N5O11P2, charge -3, SMILES NC1=NC2=C(N=CN2[C@@H]2O[C@H](COP(=O)([O-])OP(=O)([O-])[O-])[C@@H](O)[C@H]2O)C(=O)N1
- dGDP (MNXM436; chebi:58595), C10H12N5O10P2, charge -3, SMILES NC1=NC2=C(N=CN2[C@H]2C[C@H](O)[C@@H](COP(=O)([O-])OP(=O)([O-])[O-])O2)C(=O)N1
- GTP (MNXM1103553; chebi:37565), C10H12N5O14P3, charge -4, SMILES NC1=NC2=C(N=CN2[C@@H]2O[C@H](COP(=O)([O-])OP(=O)([O-])OP(=O)([O-])[O-])[C@@H](O)[C@H]2O)C(=O)N1
- dGMP (MNXM736654; chebi:57673), C10H12N5O7P, charge -2, SMILES NC1=NC2=C(N=CN2[C@H]2C[C@H](O)[C@@H](COP(=O)([O-])[O-])O2)C(=O)N1
EC numbers: 2.7.4.M1

The same reaction in each source database:
- MetaCyc RXN-17140: GTP + dGMP = GDP + dGDP
- Rhea 62136: dGMP + GTP = dGDP + GDP
